Organism: Homo sapiens
Source: miRTarBase
Content: experimentally tested microRNA to target interactions; genes are those of the organism named

Weak evidence from HITS-CLIP, PMID 23313552 (1):
TPM1

Weak evidence from PAR-CLIP, PMID 20371350 (1):
- ZNF268 (zinc finger protein 268)

Weak evidence from PAR-CLIP, PMID 21572407 (1):
AKIRIN1

Weak evidence from PAR-CLIP, PMID 23446348 (1):
RTL8A

Weak evidence from PAR-CLIP, PMID 26701625 (1):
- KIAA0513 (KIAA0513)

Weak evidence from PAR-CLIP, PMID 27292025 (3):
- ERGIC1 (endoplasmic reticulum-golgi intermediate compartment 1)
- KCNE4 (potassium voltage-gated channel subfamily E regulatory subunit 4)
- ATP6V1E1 (ATPase H+ transporting V1 subunit E1)

microRNA: hsa-miR-6825-3p
